Pathway figure: Metabolic Anti-Cancer Effects of Melatonin: Clinically Relevant Prospects
Paper: Metabolic Anti-Cancer Effects of Melatonin: Clinically Relevant Prospects. Marek Samec, et al. Cancers (Basel). 2021 Jun;13(12):3018. PMC8234897, F1

Caption: An overview of melatonin biosynthesis pathway. TPH, tryptophan hydroxylase; 5-HTP-D, 5-hydroxytryptophan decarboxylase; AANAT, arylalkylamine N-acetyltransferase; ASMT, acetylserotonin O-methyltransferase.
